Source: MetaCyc pathway diagram

Processes:
1. (2E,6E)-farnesyl diphosphate => diphosphate + pentalenene
   catalysed by: PtlA
2. pentalenene + NADPH + O2 + H+ => pentalen-13-ol + NADP+ + H2O
   catalysed by: PtlI; PntI
3. pentalen-13-ol + H+ + O2 + NADPH => 2 H2O + pentalen-13-al + NADP+
   catalysed by: PtlI; PntI
4. pentalen-13-al + NADPH + O2 => NADP+ + 1-deoxypentalenate + H2O
   catalysed by: PtlI; PntI
5. 2-oxoglutarate + 1-deoxypentalenate + O2 => succinate + 1-deoxy-11β-hydroxypentalenate + CO2
   catalysed by: PtlH; PntH
6. NAD+ + 1-deoxy-11β-hydroxypentalenate => 1-deoxy-11-oxopentalenate + H+ + NADH
   catalysed by: PtlF; PenF
7. H+ + 1-deoxy-11-oxopentalenate + O2 + NADPH => NADP+ + neopentalenolactone D + H2O
   catalysed by: PtlE
8. O2 + 2-oxoglutarate + neopentalenolactone D => CO2 + neopentalenolactone E + succinate + H2O
   catalysed by: PtlD
9. 2-oxoglutarate + O2 + neopentalenolactone E => neopentalenolactone F + succinate + CO2
   catalysed by: PtlD
10. neopentalenolactone F => neopentalenoketolactone
11. 2 a reduced ferredoxin [iron-sulfur] cluster + O2 + 2 H+ + 1-deoxypentalenate => H2O + pentalenate + 2 an oxidized ferredoxin [iron-sulfur] cluster
   catalysed by: SAV7469

Pathway name: neopentalenoketolactone and pentalenate biosynthesis

Identifier: PWY-6919
